Regulated entity: SP100
Type: protein
Organism: Homo sapiens
Identifier: P23497
Protein name: Nuclear autoantigen Sp-100

Curated causal relations that act on it:
1. CDC20 (Cell division cycle protein 20 homolog) destabilizes SP100 by binding.
  Evidence (PMID 22086178; Homo sapiens, HEK-293 cell): Cdc20 is a co-activator of the anaphase-promoting complex/cyclosome (APC/C complex), which recruits substrates at particular phases of the cell cycle and mediates their degradation. Overexpression of Cdc20 resulted in decreased levels of both endogenous Sp100 protein and overexpressed Sp100 mRNA in HEK 293 cells. Our results suggested that sp100 is a novel substrate of Cdc20 and it is degraded by the ubiquitination pathway. The intact D-box of Sp100 was necessary for this process.